Organism: Homo sapiens

Steps (the source gives no order):

Reaction 1: PIAS1,2-1 SUMOylate NR5A2 with SUMO1
Inputs: LRH-1:GR8470 + SUMO1:C93-UBE2I
Outputs: monoSUMO1-NR5A2:cis-bicyclo(3.3.0)oct-2-ene + UBE2I
Compartment: nucleoplasm
Enzyme or catalyst: PIAS1,2-1, SUMO transferase activity
PIAS1,2-1 SUMOylate NR5A2 (LRH-1) with SUMO1 at lysine-270 (lysine-224 in the shorter isoform) (Chalkiadaki and Talianidis 2005, Ogawa et al. 2009, Venteclef et al. 2010). SUMOylation is enhanced when NR5A2 is bound to ligand. SUMOylated NR5A2 acts as a transrepressor of genes involved in inflammation such as haptoglobin, SAA, and CRP.
Where:
  LRH-1:GR8470 = complex of NR5A2-2, GR8470
  GR8470 = bicyclo[3.3.0]oct-2-ene
  SUMO1:C93-UBE2I = complex of SUMO1-C93-UBE2I, UBE2I-G97-SUMO1
  SUMO1-C93-UBE2I: with S-(glycyl)-L-cysteine (Cys-Gly) at 93
  UBE2I-G97-SUMO1: with S-(glycyl)-L-cysteine (Cys-Gly) at 97
  monoSUMO1-NR5A2:cis-bicyclo(3.3.0)oct-2-ene = complex of monoSUMO1-K270-NR5A2-2, GR8470
  monoSUMO1-K270-NR5A2-2: with sumoylated lysine at 270
  PIAS1,2-1 = any of PIAS1, PIAS2-1
Evidence (PubMed): 19692572, 20159957, 15923626
Follows, from another pathway: Transfer of SUMO1 from E1 to UBE2I (UBC9)

Reaction 2: PIAS1,2-1 SUMOylates AR with SUMO1
Inputs: AR + 2 SUMO1:C93-UBE2I
Outputs: 2 UBE2I + monoSUMO1-K386,520-AR
Compartment: nucleoplasm
Enzyme or catalyst: PIAS1,2-1, SUMO transferase activity
PIAS1,2-1 SUMOylate AR at lysine-386 and lysine-520 with SUMO1 (Poukka et al. 2000, Kotaja et al. 2002, Nishida and Yasuda 2002). SUMOylation reduces transcription activation by AR.
Where:
  monoSUMO1-K386,520-AR: with sumoylated lysine at 386, sumoylated lysine at 520
Evidence (PubMed): 12077349, 12177000, 11121022
Follows, from another pathway: Transfer of SUMO1 from E1 to UBE2I (UBC9)

Reaction 3: PIAS1 SUMOylates THRB with SUMO1
Inputs: THRB + 3 SUMO1:C93-UBE2I
Outputs: monoSUMO1-K50,K146,K443-THRB + 3 UBE2I
Compartment: nucleoplasm
Enzyme or catalyst: PIAS1, SUMO transferase activity
PIAS1 SUMOylates THRB with SUMO1 at lysine-50, lysine-146, and lysine-443 (Liu et al. 2012). SUMOylation is required for induction of gene expression in response to ligand (triiodothyroxine). In the absence of SUMOylation the repressor NCOR is not dismissed in response to ligand binding.
Where:
  monoSUMO1-K50,K146,K443-THRB: with sumoylated lysine at 50, sumoylated lysine at 146, sumoylated lysine at 443
Evidence (PubMed): 22930759
Follows, from another pathway: Transfer of SUMO1 from E1 to UBE2I (UBC9)

Reaction 4: PIAS2-2 SUMOylates THRA with SUMO3
Inputs: THRA-2 + 4 SUMO3:UBE2I
Outputs: 4 UBE2I + polySUMO3-K283,K389-THRA-2
Compartment: nucleoplasm
Enzyme or catalyst: PIAS2-2, SUMO transferase activity
PIAS2-2 (PIasx-alpha) SUMOylates THRA (isoform alpha-1) with SUMO3 at lysine-283 and lysine-389 (Liu et al. 2012). (A lysine residue corresponding to lysine-389 does not exist in the alpha-2 isoform of THRA.) SUMOylation by SUMO3 enhances transcription in response to ligand binding.
Where:
  SUMO3:UBE2I = complex of SUMO3-C93-UBE2I, UBE2I-G92-SUMO3
  SUMO3-C93-UBE2I: with S-(glycyl)-L-cysteine (Cys-Gly) at 93
  UBE2I-G92-SUMO3: with S-(glycyl)-L-cysteine (Cys-Gly) at 92
  polySUMO3-K283,K389-THRA-2: with sumoylated lysine at 283, sumoylated lysine at 389
Evidence (PubMed): 22930759
Follows, from another pathway: Transfer of SUMO3 from E1 to UBE2I (UBC9)

Reaction 5: PIAS1 SUMOylates THRB with SUMO3
Inputs: THRB + 6 SUMO3:UBE2I
Outputs: polySUMO3-K50,K146,K443-THRB + 6 UBE2I
Compartment: nucleoplasm
Enzyme or catalyst: PIAS1, SUMO transferase activity
PIAS1 SUMOylates THRB with SUMO3 at lysine-50, lysine-146, and lysine-443 (Liu et al. 2012). SUMOylation is required for induction of transcription in response to ligand binding.
Where:
  polySUMO3-K50,K146,K443-THRB: with sumoylated lysine at 50, sumoylated lysine at 146, sumoylated lysine at 443
Evidence (PubMed): 22930759
Follows, from another pathway: Transfer of SUMO3 from E1 to UBE2I (UBC9)

Reaction 6: PIAS1,3 SUMOylates NR5A1 with SUMO2
Inputs: NR5A1 + 4 SUMO2:UBE2I
Outputs: 4 UBE2I + polySUMO2-K119,K194-NR5A1
Compartment: nucleoplasm
Enzyme or catalyst: PIAS1,3, SUMO transferase activity
PIAS1,3 SUMOylate NR5A1 (Steroidogenic factor 1, SF1, SF-1) at lysine-119 and lysine-194 with SUMO2 (Chen et al. 2004, Komatsu et al. 2004, Suda et al. 2011). SUMOylation reduces synergistic activation of SOX9 by NR5A1.
Where:
  SUMO2:UBE2I = complex of UBE2I-G93-SUMO2, SUMO2-C93-UBE2I
  UBE2I-G93-SUMO2: with S-(glycyl)-L-cysteine (Cys-Gly) at 93
  SUMO2-C93-UBE2I: with S-(glycyl)-L-cysteine (Cys-Gly) at 93
  polySUMO2-K119,K194-NR5A1: with sumoylated lysine at 119, sumoylated lysine at 194
  PIAS1,3 = any of PIAS1, PIAS3
Evidence (PubMed): 21467194, 15192092, 15192080
Follows, from another pathway: Transfer of SUMO2 from E1 to UBE2I (UBC9)

Reaction 7: PIAS2,3,4 SUMOylate RORA with SUMO2
Inputs: RORA + 2 SUMO2:UBE2I
Outputs: 2 UBE2I + polySUMO2-K240-RORA
Compartment: nucleoplasm
Enzyme or catalyst: PIAS2-2,PIAS3,PIAS4, SUMO transferase activity
PIAS2-2 (PIASx-alpha, PIAS3, and PIAS4 SUMOylate RORA with SUMO2 at lysine-240 (Hwang et al. 2009). SUMOylation increases the transcriptional activity of RORA.
Where:
  polySUMO2-K240-RORA: with sumoylated lysine at 240
  PIAS2-2,PIAS3,PIAS4 = any of PIAS2-2, PIAS3, PIAS4
Evidence (PubMed): 19041634
Follows, from another pathway: Transfer of SUMO2 from E1 to UBE2I (UBC9)

Reaction 8: PIAS3 SUMOylates PGR with SUMO1
Inputs: PGR + 3 SUMO1:C93-UBE2I
Outputs: 3 UBE2I + monoSUMO1-K7,K388,K531-PGR
Compartment: nucleoplasm
Enzyme or catalyst: PIAS3, SUMO transferase activity
PIAS3 SUMOylates PGR (Progesterone receptor, PR) at lysine-7, lysine-388, and lysine-531 with SUMO1 (Man et al. 2006, Daniel et al. 2007, Abdel-Hafiz et al. 2009). SUMOylation inhibits hormone-dependent transcription activation by PGR.
Where:
  monoSUMO1-K7,K388,K531-PGR: with sumoylated lysine at 7, sumoylated lysine at 388, sumoylated lysine at 531
Evidence (PubMed): 19211567, 17020914, 17717077
Follows, from another pathway: Transfer of SUMO1 from E1 to UBE2I (UBC9)

Reaction 9: SUMOylation of RARA with SUMO2
Inputs: RARA + 6 SUMO2:UBE2I
Outputs: 6 UBE2I + polySUMO2-K166,K171,K399-RARA
Compartment: nucleoplasm
Enzyme or catalyst: SUMO2:UBE2I, SUMO transferase activity (active unit: UBE2I)
RARA (Retinoic acid receptor alpha) is SUMOylated at lysine-166, lysine-171, and lysine-399 with SUMO2 (Zhu et al. 2009). SUMOylation at lysine-166 and lysine-171 is induced by all-trans retinoic acid and inhibits nuclear localization of RARA. SUMOylation at lysine-399 is observed in the absence of all-trans retinoic acid and enhances nuclear localization of RARA. SUMOylation of all 3 sites inhibits transcriptional activation by RARA.
Where:
  polySUMO2-K166,K171,K399-RARA: with sumoylated lysine at 166, sumoylated lysine at 171, sumoylated lysine at 399
Evidence (PubMed): 19850744
Follows, from another pathway: Transfer of SUMO2 from E1 to UBE2I (UBC9)

Reaction 10: PIAS1 SUMOylates NR2C1 (TR2)
Inputs: SUMO1:C93-UBE2I + NR2C1
Outputs: UBE2I + monoSUMO1-K250-NR2C1
Compartment: nucleoplasm
Enzyme or catalyst: PIAS1, SUMO transferase activity
As inferred from mouse homologs, PIAS1 SUMOylates NR2C1 (TR2) with SUMO1 at lysine-250. UnSUMOylated NR2C1 is localized to PML bodies and activates expression of OCT4. SUMOylated NR2C1 delocalizes from PML bodies and acts as a repressor of transcription.
Where:
  monoSUMO1-K250-NR2C1: with sumoylated lysine at 250
Follows, from another pathway: Transfer of SUMO1 from E1 to UBE2I (UBC9)

Reaction 11: PIAS4 SUMOylates PPARA with SUMO1
Inputs: PPARA + SUMO1:C93-UBE2I
Outputs: UBE2I + monoSUMO1-K185-PPARA
Compartment: nucleoplasm
Enzyme or catalyst: PIAS4, SUMO transferase activity
PIAS4 SUMOylates PPARA at lysine-185 with SUMO1 (Pourcet et al. 2010). SUMOylation decreases the transactivation activity of PPARA. SUMOylation is decreased in the presence of ligand of PPARA.
Where:
  monoSUMO1-K185-PPARA: with sumoylated lysine at 185
Evidence (PubMed): 19955185
Follows, from another pathway: Transfer of SUMO1 from E1 to UBE2I (UBC9)

Reaction 12: HDAC4 SUMOylates NR1H2 (LXRbeta) with SUMO2,3
Inputs: NR1H2:hydroxycholesterol + 4 UBE2I:SUMO2,UBE2I:SUMO3
Outputs: 4 UBE2I + SUMO2,3-NR1H2:hydroxycholesterol
Compartment: nucleoplasm
Enzyme or catalyst: HDAC4, SUMO transferase activity
HDAC4 SUMOylates NR1H2 (LXR-beta) with SUMO2,3 at lysine-409 and lysine-447 (lysine-410 and lysine-448 of the isoform used by Ghisletti et al. 2007) (Venteclef et al. 2010). SUMOylation is enhanced when NR1H2 binds specific oxysterols and causes NR1H2 to recruit the NCOR repressor and transrepress promoters such as iNOS.
Where:
  NR1H2:hydroxycholesterol = complex of 22beta-HC, 24-HC, NR1H2
  22beta-HC, 24-HC = any of 22beta-hydroxycholesterol, 24-hydroxycholesterol
  22beta-hydroxycholesterol = (22S)-22-hydroxycholesterol
  24-hydroxycholesterol = (24S)-24-hydroxycholesterol
  UBE2I:SUMO2,UBE2I:SUMO3 = any of SUMO2:UBE2I, SUMO3:UBE2I
  SUMO2,3-NR1H2:hydroxycholesterol = complex of 22beta-HC, 24-HC, polySUMO2,3-K409,K447-NR1H2
  polySUMO2,3-K409,K447-NR1H2: with sumoylated lysine at 409, sumoylated lysine at 447
Evidence (PubMed): 17218271, 20159957
Follows, from another pathway: Transfer of SUMO2 from E1 to UBE2I (UBC9); Transfer of SUMO3 from E1 to UBE2I (UBC9)

Reaction 13: PIAS1,3 SUMOylates NR5A1 with SUMO1
Inputs: NR5A1 + 2 SUMO1:C93-UBE2I
Outputs: 2 UBE2I + monoSUMO1-K119,K194-NR5A1
Compartment: nucleoplasm
Enzyme or catalyst: PIAS1,3, SUMO transferase activity
PIAS1,3 SUMOylate NR5A1 (Steroidogenic factor 1, SF1, SF-1) at lysine-119 and lysine-194 with SUMO1 (Chen et al. 2004, Komatsu et al. 2004, Suda et al. 2011). SUMOylation reduces the synergistic activation of SOX9 by NR5A1.
Where:
  monoSUMO1-K119,K194-NR5A1: with sumoylated lysine at 119, sumoylated lysine at 194
Evidence (PubMed): 21467194, 15192092, 15192080
Follows, from another pathway: Transfer of SUMO1 from E1 to UBE2I (UBC9)

Reaction 14: HDAC4 SUMOylates NR1H3 (LXRalpha) with SUMO2,3
Inputs: 2 UBE2I:SUMO2,UBE2I:SUMO3 + NR1H3:hydroxycholesterol
Outputs: 2 UBE2I + SUMO2,3-NR1H3:hydroxysterol
Compartment: nucleoplasm
Enzyme or catalyst: HDAC4, SUMO transferase activity
HDAC4 SUMOylates NR1H3 with SUMO2,3 (Ghisletti et al. 2007). SUMOylation is enhanced when NR1H3 binds specific oxysterols. SUMOylation causes NR1H3 to recruit the NCOR repressor and act as a transrepressor at promoters such as iNOS.
Where:
  NR1H3:hydroxycholesterol = complex of 22beta-HC, 24-HC, NR1H3-1
  SUMO2,3-NR1H3:hydroxysterol = complex of polySUMO2,3-NR1H3, 22beta-HC, 24-HC
  polySUMO2,3-NR1H3: with sumoylated lysine
Evidence (PubMed): 17218271
Follows, from another pathway: Transfer of SUMO2 from E1 to UBE2I (UBC9); Transfer of SUMO3 from E1 to UBE2I (UBC9)

Reaction 15: SUMOylation of NR1I2 with SUMO3
Inputs: 2 SUMO3:UBE2I + PXR:rifampicin
Outputs: SUMO3:PXR:rifampicin + 2 UBE2I
Compartment: nucleoplasm
NR1I2 (Pregnane X Receptor, PXR) is SUMOylated with SUMO3 (Hu et al. 2010). SUMOylation is stimulated when NR1I2 binds ligand (rifampicin) and causes NR1I2 to transrepress genes encoding inflammatory cytokines.
Where:
  PXR:rifampicin = complex of NR1I2-1, Rifampicin
  SUMO3:PXR:rifampicin = complex of polySUMO3-NR1I2, Rifampicin
  polySUMO3-NR1I2: with sumoylated lysine
Evidence (PubMed): 20719936
Follows, from another pathway: Transfer of SUMO3 from E1 to UBE2I (UBC9)

Reaction 16: PIAS1,2-2 SUMOylate PPARG with SUMO1
Inputs: PPARG + 2 SUMO1:C93-UBE2I
Outputs: 2 UBE2I + monoSUMO1-K107,K395-PPARG
Compartment: nucleoplasm
Enzyme or catalyst: PIAS1,2-2, SUMO transferase activity
As inferred from mouse homologs, PIAS1,2-2 SUMOylate PPARG with SUMO1 at lysine-107 and lysine-395 (lysine-77 and lysine-365 of the shorter variant 1). SUMOylation decreases the transcriptional activation activity of PPARG. SUMOylation at lysine-395 is ligand-dependent and causes PPARG to recruit corepressors such as NCOR and HDAC3.
Where:
  monoSUMO1-K107,K395-PPARG: with sumoylated lysine at 107, sumoylated lysine at 395
  PIAS1,2-2 = any of PIAS1, PIAS2-2
Follows, from another pathway: Transfer of SUMO1 from E1 to UBE2I (UBC9)

Reaction 17: PIAS2,3,4 SUMOylate RORA with SUMO1
Inputs: RORA + SUMO1:C93-UBE2I
Outputs: monoSUMO1-K240-RORA + UBE2I
Compartment: nucleoplasm
Enzyme or catalyst: PIAS2-2,PIAS3,PIAS4, SUMO transferase activity
PIAS2-2 (PIASx-alpha), PIAS3, and PIAS4 SUMOylate RORA with SUMO1 at lysine-240 (Hwang et al. 2009). SUMOylation increases transcriptional activation by RORA.
Where:
  monoSUMO1-K240-RORA: with sumoylated lysine at 240
Evidence (PubMed): 19041634
Follows, from another pathway: Transfer of SUMO1 from E1 to UBE2I (UBC9)

Reaction 18: SUMOylation of NR1H4 with SUMO1
Inputs: NR1H4:chenodeoxycholate + 2 SUMO1:C93-UBE2I
Outputs: 2 UBE2I + 2SUMO1:FXR:chenodeoxycholate
Compartment: nucleoplasm
NR1H4 (FXR, Bile Acid Receptor) is SUMOylated with SUMO1 at lysine-132 and lysine-289 (lysine-122 and lysine-275 of isoform 4, UniProt Q96RI1-2) (Vavassori et al. 2009, Balasubramaniyan et al. 2013). SUMOylation appears to be enhanced when NR1H4 binds ligands (Vavassori et al. 2009). SUMOylated NR1H4 transrepresses genes involved in inflammation (Vavassori et al. 2009) and inhibits ligand-induced activation of FXR targets: bile salt export pump (BSEP) and small heterodimer partner (SHP) (Balasubramaniya et al. 2013).
Where:
  NR1H4:chenodeoxycholate = complex of CDCA, NR1H4-2
  CDCA = chenodeoxycholate
  2SUMO1:FXR:chenodeoxycholate = complex of CDCA, SUMO1-K132,K289-NR1H4
  SUMO1-K132,K289-NR1H4: with sumoylated lysine at 289, sumoylated lysine at 132
Evidence (PubMed): 23546875, 19864602
Follows, from another pathway: Transfer of SUMO1 from E1 to UBE2I (UBC9)

Reaction 19: SUMOylation of NR3C1 (GR) with SUMO1
Inputs: 4 SUMO1:C93-UBE2I + GR:Glucocorticoid ligand dimer
Outputs: 4 UBE2I + 2SUMO1:NR3C1:Glucocorticoid ligand dimer
Compartment: nucleoplasm
Enzyme or catalyst: SUMO1:C93-UBE2I, SUMO transferase activity (active unit: UBE2I)
NR3C1 (Glucocorticoid receptor, GR) is SUMOylated at lysine-277 and lysine-293 with SUMO1 (Tian et al. 2002, Impens et al. 2014). SUMOylation is enhanced when NR3C1 binds ligand (dexamethasone). SUMOylation reduces transcription activation by NR3C1.
Where:
  GR:Glucocorticoid ligand dimer = complex of 2 GR:Gluoocorticoid
  GR:Gluoocorticoid = complex of (NR3C1 ligand), NR3C1
  (NR3C1 ligand) = any of ALDO, 11DCORST, CORST, CORT
  ALDO = aldosterone
  11DCORST = 11-deoxycorticosterone
  CORST = corticosterone
  CORT = cortisol
  2SUMO1:NR3C1:Glucocorticoid ligand dimer = complex of 2 2SUMO1:NR3C1:Glucocorticoid ligand
  2SUMO1:NR3C1:Glucocorticoid ligand = complex of (NR3C1 ligand), SUMO1-K277,K293-NR3C1
  SUMO1-K277,K293-NR3C1: with sumoylated lysine at 277, sumoylated lysine at 293
Evidence (PubMed): 12144530, 25114211
Follows, from another pathway: Transfer of SUMO1 from E1 to UBE2I (UBC9)

Reaction 20: PIAS1,3 SUMOylate ESR1 with SUMO1
Inputs: 5 SUMO1:C93-UBE2I + ESR1
Outputs: 5 UBE2I + monoSUMO1-5K-ESR1
Compartment: nucleoplasm
Enzyme or catalyst: PIAS1,3, SUMO transferase activity
PIAS1,3 SUMOylate ESR1 (Estrogen Receptor alpha, ER-alpha, ER, NR3A1) at lysines-266,268,299,302,303 with SUMO1 (Sentis et al. 2005). SUMOylation reduces transcription activation by ESR1.
Where:
  monoSUMO1-5K-ESR1: with sumoylated lysine at 266, sumoylated lysine at 268, sumoylated lysine at 299, sumoylated lysine at 302, sumoylated lysine at 303
Evidence (PubMed): 15961505
Follows, from another pathway: Transfer of SUMO1 from E1 to UBE2I (UBC9)

Reaction 21: PIAS4 SUMOylates VDR with SUMO2
Inputs: 2 SUMO2:UBE2I + VDR
Outputs: 2 UBE2I + polySUMO2-VDR
Compartment: nucleoplasm
Enzyme or catalyst: PIAS4, SUMO transferase activity
E3 SUMO-protein ligase (PIAS4) SUMOylates Vitamin D3 receptor (VDR) with SUMO2 (Jena et al. 2012). SUMOylation inhibits transcriptional activation by VDR in response to vitamin D.
Where:
  polySUMO2-VDR: with sumoylated lysine
Evidence (PubMed): 22564762
Follows, from another pathway: 1,25(OH)2D translocates from cytosol to nucleoplasm; Transfer of SUMO2 from E1 to UBE2I (UBC9)

Reaction 22: PIAS4 SUMOylates NR4A2 with SUMO2,3
Inputs: 4 UBE2I:SUMO2,UBE2I:SUMO3 + NR4A2
Outputs: polySUMO2,3-K558,K577-NR4A2 + 4 UBE2I
Compartment: nucleoplasm
Enzyme or catalyst: PIAS4, SUMO transferase activity
As inferred from mouse homologs, PIAS4 SUMOylates NR4A2 (NUR1) with SUMO2,3 at lysine-558 and lysine-577. SUMOylation causes NR4A2 to interact as a monomer with the Co-REST complex and transrepress promoters of genes involved in inflammation.
Where:
  polySUMO2,3-K558,K577-NR4A2: with sumoylated lysine at 558, sumoylated lysine at 577
Follows, from another pathway: Transfer of SUMO2 from E1 to UBE2I (UBC9); Transfer of SUMO3 from E1 to UBE2I (UBC9)

Reaction 23: PIAS2-2 SUMOylates THRA with SUMO1
Inputs: THRA-2 + 2 SUMO1:C93-UBE2I
Outputs: 2 UBE2I + monoSUMO1-K283,K389-THRA-2
Compartment: nucleoplasm
Enzyme or catalyst: PIAS2-2, SUMO transferase activity
PIAS2-2 (PIASx-alpha) SUMOylates THRA (alpha-1 isoform) with SUMO1 at lysine-283 and lysine-389 (Liu et al. 2012). (A lysine residue corresponding to lysine-389 does not exist in the alpha-2 isoform.) SUMOylation by SUMO3 but not SUMO1 enhances induction of gene expression in response to the ligand triiodothyroxine.
Where:
  monoSUMO1-K283,K389-THRA-2: with sumoylated lysine at 283, sumoylated lysine at 389
Evidence (PubMed): 22930759
Follows, from another pathway: Transfer of SUMO1 from E1 to UBE2I (UBC9)

Reaction 24: PIAS1 SUMOylates NR3C2 (Mineralcorticoid Receptor) with SUMO1
Inputs: NR3C2 + 4 SUMO1:C93-UBE2I
Outputs: 4 UBE2I + monoSUMO1-K89,K399,K428.K494-NR3C2
Compartment: nucleoplasm
Enzyme or catalyst: PIAS1, SUMO transferase activity
PIAS1 SUMOylates NR3C2 (Mineralcorticoid receptor, MR) at lysine-89, lysine-399, lysine-428, and lysine 494 with SUMO1 (Tallec et al. 2003, Tirard et al. 2007, Yokota et al. 2007). SUMOylation represses the transcription activation activity of NR3C2.
Where:
  monoSUMO1-K89,K399,K428.K494-NR3C2: with sumoylated lysine at 89, sumoylated lysine at 399, sumoylated lysine at 428, sumoylated lysine at 494
Evidence (PubMed): 14500761, 17314004, 17105732
Follows, from another pathway: Transfer of SUMO1 from E1 to UBE2I (UBC9)

Reaction 25: SUMOylation of RXRA with SUMO1
Inputs: RXRA + SUMO1:C93-UBE2I
Outputs: UBE2I + monoSUMO1-K108-RXRA
Compartment: nucleoplasm
Enzyme or catalyst: SUMO1:C93-UBE2I, SUMO transferase activity (active unit: UBE2I)
RXRA (Retinoid X receptor alpha) is SUMOylated at lysine-108 with SUMO1 (Choi et al. 2006). SUMOylation represses transcription activation by RXRA.
Where:
  monoSUMO1-K108-RXRA: with sumoylated lysine at 108
Evidence (PubMed): 16912044
Follows, from another pathway: Transfer of SUMO1 from E1 to UBE2I (UBC9)

Members (30): AR, ESR1, HDAC4, NR1H2, NR1H3, NR1H4, NR1I2, NR2C1, NR3C1, NR3C2, NR4A2, NR5A1, NR5A2, PGR, PIAS1, PIAS2, PIAS3, PIAS4, PPARA, PPARG, RARA, RORA, RXRA, SUMO1, SUMO2, SUMO3, THRA, THRB, UBE2I, VDR

These steps make up the pathway: SUMOylation of intracellular receptors
Reactome R-HSA-4090294

Part of: SUMO E3 ligases SUMOylate target proteins

At least 17 nuclear receptors have been discovered to be SUMOylated (reviewed in Treuter and Venteclef 2011, Wadosky et al. 2012, Knutson and Lange 2013). In all but a few cases (notably AR and RORA) SUMOylation causes transcriptional repression. Repression by SUMOylation is believed to occur through several mechanisms: interference with DNA binding, recruitment of corepressors, retention of corepressors at non-target promoters (transrepression), re-localization of nuclear receptors within the nucleus, interference with dimerization of receptors, and interference (crosstalk) with other post-translational modifications. SUMOylation of receptors affects inflammation and disease processes (Anbalagan et al. 2012).
Evidence (PubMed): 21172431, 22037188, 23810010, 22438791